Pantothenate and CoA biosynthesis in Rickettsia helvetica
Subsystem of Lesiczka2024 - Genome-scale metabolic model of Rickettsia helvetica (BioModels MODEL2404170002), a genome-scale metabolic model of Rickettsia helvetica. It holds 1 reaction and 1 gene.
The model assigns no subsystems; reactions are grouped by the KEGG pathway of their KEGG reaction, so a group may be only a fragment of its pathway.

1. Valine transaminase, EC 2.6.1.42, 2.6.1.6
   2-Oxoglutarate + L-Valine ⇌ 3-Methyl-2-oxobutanoate + L-Glutamate  (cytosol)
   Genes: Ir9_Rh_01219